Reaction: H2O + Benzoyl-D-Ala-thioglycolate <-> Thioglycolate + Benzoyl-D-alanine (SABIO-RK)

Bacillus subtilis: serine-type D-Ala-D-Ala carboxypeptidase (EC 3.4.16.4), dacC (P39844). Source: Purification and characterization of PBP4a, a new low-molecular-weight penicillin-binding protein from Bacillus subtilis (PMID 11160090).
  - Benzoyl-D-Ala-thioglycolate + H2O => Thioglycolate + Benzoyl-D-alanine; recombinant; pH 7.5, 30 °C; kcat/Km(Benzoyl-D-Ala-thioglycolate) 6.1e+04 M^-1 s^-1, kcat 23 s^-1, Km(Benzoyl-D-Ala-thioglycolate) 0.00038 M
  - H2O + Benzoyl-D-Ala-thioglycolate => Thioglycolate + Benzoyl-D-alanine; inhibited by D-Alanine; recombinant; pH 7.5, 30 °C; concentration(D-Alanine) 0.01 M, Km(Benzoyl-D-Ala-thioglycolate) 0.00043 M, kcat 28 s^-1, kcat/Km(Benzoyl-D-Ala-thioglycolate) 6.5e+04 M^-1 s^-1
  - Benzoyl-D-Ala-thioglycolate + H2O => Thioglycolate + Benzoyl-D-alanine; inhibited by D-Alanine; recombinant; pH 7.5, 30 °C; Km(Benzoyl-D-Ala-thioglycolate) 0.00054 M, kcat 42 s^-1, kcat/Km(Benzoyl-D-Ala-thioglycolate) 7.8e+04 M^-1 s^-1, concentration(D-Alanine) 0.05 M